Neutrophil extracellular traps contribute to myofibroblast differentiation and scar hyperplasia through the Toll-like receptor 9/nuclear factor Kappa-B/interleukin-6 pathway
Neutrophil extracellular traps contribute to myofibroblast differentiation and scar hyperplasia through the Toll-like receptor 9/nuclear factor Kappa-B/interleukin-6 pathway. Yiming Shao, et al. Burns Trauma. 2022;10:tkac044. PMC9668674, F6

Schematic diagram of the TLR-9/NF-κB/IL-6 pathway. NETs translocate into fibroblasts through TLR-9 receptor interactions and lead to an increase in nuclear P-NF-κB, which in turn initiates the expression and increase of IL-6 in fibroblasts. The secretion of IL-6 promotes the expression of α-SMA and the production of collagen in fibroblasts through autocrine and paracrine signaling, resulting in scar hyperplasia. TLR-9 Toll-like receptors 9, NETs neutrophil extracellular traps, IL interleukin, α-SMA α-smooth muscle actin, PMA phorbol-12-Myristate-13-Acetate
